Equation: [eIF5A protein]-deoxyhypusine + AH2 + O2 = [eIF5A protein]-hypusine + A + H2O
Left side:
- [eIF5A protein]-deoxyhypusine: GENERIC:10144; reactive part deoxyhypusine residue (CHEBI:82657)
- AH2 [hydrogen donor]: CHEBI:17499; formula H2R, charge 0; SMILES [H]*[H]
- O2 [dioxygen]: CHEBI:15379; formula O2, charge 0; SMILES O=O
Right side:
- [eIF5A protein]-hypusine: GENERIC:12592; reactive part hypusine residue (CHEBI:91175)
- A [hydrogen acceptor]: CHEBI:13193; formula R, charge 0; SMILES *
- H2O [water]: CHEBI:15377; formula H2O, charge 0; SMILES O
Reaction SMILES (left to right): *N[C@@H](CCCC[NH2+]CCCC[NH3+])C(*)=O.[H]*[H].O=O>>*N[C@@H](CCCC[NH2+]C[C@H](O)CC[NH3+])C(*)=O.*.[H]O[H]
Status: approved, chemically balanced.

Enzymes curated in Swiss-Prot (40 proteins, 39 organisms):
- Bos taurus (Bovine): DOHH (Q0VC53; experimental; PMID:17391984)
- Homo sapiens (Human): DOHH (Q9BU89; experimental; PMID:16371467, PMID:16533814, PMID:19706422)
- Leishmania donovani: DOHH (D9IFD5; experimental; PMID:22438895)
- Mus musculus (Mouse): Dohh (Q99LN9; experimental; PMID:24832488)
- Plasmodium vivax (strain Salvador I): dohh (A5JZ19; experimental; PMID:23505486)
- Saccharomyces cerevisiae (strain ATCC 204508 / S288c) (Baker's yeast): LIA1 (P47120; experimental; PMID:16371467)
- Arabidopsis thaliana (Mouse-ear cress): At3g58180 (Q94JW0; by sequence model)
- Aspergillus clavatus (strain ATCC 1007 / CBS 513.65 / DSM 816 / NCTC 3887 / NRRL 1 / QM 1276 / 107): lia1 (A1CED0; by sequence model)
- Aspergillus fischeri (strain ATCC 1020 / DSM 3700 / CBS 544.65 / FGSC A1164 / JCM 1740 / NRRL 181 / WB 181) (Neosartorya fischeri): lia1 (A1DFW7; by sequence model)
- Aspergillus fumigatus (strain ATCC MYA-4609 / CBS 101355 / FGSC A1100 / Af293) (Neosartorya fumigata): lia1 (Q4WHG5; by sequence model)
- Aspergillus nidulans (strain FGSC A4 / ATCC 38163 / CBS 112.46 / NRRL 194 / M139) (Emericella nidulans): lia1 (Q5AW32; by sequence model)
- Aspergillus niger (strain ATCC MYA-4892 / CBS 513.88 / FGSC A1513): lia1 (A2QXL3; by sequence model)
- Aspergillus oryzae (strain ATCC 42149 / RIB 40) (Yellow koji mold): lia1 (Q2UMQ8; by sequence model)
- Caenorhabditis elegans: dohh-1 (Q17949; by similarity)
- Candida albicans (strain SC5314 / ATCC MYA-2876) (Yeast): LIA1 (Q59Z14; by sequence model)
- Candida glabrata (strain ATCC 2001 / BCRC 20586 / JCM 3761 / NBRC 0622 / NRRL Y-65 / CBS 138) (Yeast) (Nakaseomyces glabratus): LIA1 (Q6FUV3; by sequence model)
- Chaetomium globosum (strain ATCC 6205 / CBS 148.51 / DSM 1962 / NBRC 6347 / NRRL 1970) (Soil fungus): LIA1 (Q2H0C0; by sequence model)
- Coccidioides immitis (strain RS) (Valley fever fungus): LIA1 (Q1E9L2; by sequence model)
- Cryptococcus deneoformans (strain B-3501A) (Cryptococcus neoformans var. neoformans serotype D): LIA1 (P0CN11; by sequence model)
- Cryptococcus deneoformans (strain JEC21 / ATCC MYA-565) (Cryptococcus neoformans var. neoformans serotype D): LIA1 (P0CN10; by sequence model)
- Danio rerio (Zebrafish) (Brachydanio rerio): dohh (Q7ZUX6; by similarity)
- Debaryomyces hansenii (strain ATCC 36239 / CBS 767 / BCRC 21394 / JCM 1990 / NBRC 0083 / IGC 2968) (Yeast) (Torulaspora hansenii): LIA1 (Q6BKA6; by sequence model)
- Dictyostelium discoideum (Social amoeba): dohh-1 (Q556G4; by similarity)
- Drosophila melanogaster (Fruit fly): nero (Q9V9U4; by sequence model)
- Drosophila pseudoobscura pseudoobscura (Fruit fly): nero (Q297S2; by sequence model)
- Encephalitozoon cuniculi (strain GB-M1) (Microsporidian parasite): LIA1 (Q8SV71; by sequence model)
- Eremothecium gossypii (strain ATCC 10895 / CBS 109.51 / FGSC 9923 / NRRL Y-1056) (Yeast) (Ashbya gossypii): LIA1 (Q752Z8; by sequence model)
- Gallus gallus (Chicken): DOHH (Q5ZIP3; by similarity)
- Gibberella zeae (strain ATCC MYA-4620 / CBS 123657 / FGSC 9075 / NRRL 31084 / PH-1) (Wheat head blight fungus) (Fusarium graminearum): LIA1 (Q4HZ35; by sequence model)
- Kluyveromyces lactis (strain ATCC 8585 / CBS 2359 / DSM 70799 / NBRC 1267 / NRRL Y-1140 / WM37) (Yeast) (Candida sphaerica): LIA1 (Q6CV81; by sequence model)
- Lentinula edodes (Shiitake mushroom) (Lentinus edodes): LIA1 (Q96WP5; by sequence model)
- Mycosarcoma maydis (Corn smut fungus) (Ustilago maydis): LIA1 (Q4PHU4; by sequence model)
- Neurospora crassa (strain ATCC 24698 / 74-OR23-1A / CBS 708.71 / DSM 1257 / FGSC 987): lia1 (Q7S891; by sequence model)
- Oryza sativa subsp. japonica (Rice): Os12g0626100 (Q2QLW3; by sequence model); Os12g0163300 (Q2QXB3; by sequence model)
- Parastagonospora nodorum (strain SN15 / ATCC MYA-4574 / FGSC 10173) (Glume blotch fungus) (Phaeosphaeria nodorum): LIA1 (Q0UHL8; by sequence model)
- Rattus norvegicus (Rat): Dohh (Q5PPJ4; by similarity)
- Schizosaccharomyces pombe (strain 972 / ATCC 24843) (Fission yeast): lia1 (Q9P6K9; by sequence model)
- Xenopus laevis (African clawed frog): dohh (Q66KT3; by similarity)
- Yarrowia lipolytica (strain CLIB 122 / E 150) (Yeast) (Candida lipolytica): LIA1 (Q6CHJ7; by sequence model)

Literature: PMID:16371467, PMID:24832488, PMID:22438895, PMID:3949761, PMID:23505486

Enzyme classification: EC 1.14.99.29, deoxyhypusine monooxygenase
Gene Ontology function: GO:0019135 deoxyhypusine monooxygenase activity
Cross-references: MetaCyc DEOXYHYPUSINE-MONOOXYGENASE-RXN; KEGG R04437
Rhea entry RHEA:14101.
